Basal Cell Carcinoma and Hedgehog Pathway Inhibitors: Focus on Immune Response
Basal Cell Carcinoma and Hedgehog Pathway Inhibitors: Focus on Immune Response. Donatella Gambini, et al. Front Med (Lausanne). 2022;9:893063. PMC9237470, F1

Schematic representation of Hedgehog signaling pathway. (A) In normal conditions SMO is inhibited by PTCH1 and no signals reach the nucleus to promote transcription. (B) In presence of either its ligand as Shh or mutated PTCH1, SMO is derepressed, promoting the transcription of Hh target genes by activation of SUFU/GLI1.

Possible Homo sapiens genes, matched automatically to the figure's text: SMO, SUFU, SHH
Possible Mus musculus genes, matched automatically to the figure's text: Smo, Sufu, Shh
